ER-Endosome MCS tethering and Cholesterol transporter enabled by STARD3 (Human)
GO-CAM causal activity model. Organism: Homo sapiens.
Gene products: GSK3A, GSK3B, STARD3, VAPA

Activities in causal order:
1. protein serine/threonine kinase activity, enabled by GSK3A [mutant phenotype: PMID 41741634]
   input: STARD3 [PMID 41741634]
   occurs in: cytosol [GO_REF:0000033]
   part of: regulation of cholesterol transport [PMID 41741634]
   directly positively regulates (+) step 4 (STARD3 cholesterol transfer activity) [direct assay: PMID 41741634]

2. protein serine/threonine kinase activity, enabled by GSK3B [direct assay: PMID 41741634]
   input: STARD3 [PMID 41741634]
   occurs in: cytosol [PMID 41741634]
   part of: regulation of cholesterol transport [PMID 41741634]
   directly positively regulates (+) step 4 (STARD3 cholesterol transfer activity) [direct assay: PMID 41741634]

3. endoplasmic reticulum-endosome tether activity, enabled by VAPA [direct assay: PMID 41741634]
   input: STARD3 [PMID 41741634]
   occurs in: endoplasmic reticulum-endosome membrane contact site [PMID 41741634]
   part of: regulation of cholesterol transport [PMID 28377464]
   directly positively regulates (+) step 4 (STARD3 cholesterol transfer activity) [direct assay: PMID 41741634]

4. cholesterol transfer activity, enabled by STARD3 [direct assay: PMID 28377464]
   cholesterol (located in cytoplasmic side of endoplasmic reticulum membrane) => cholesterol (located in cytoplasmic side of endosome membrane) [PMID 28377464]
   occurs in: cytoplasmic side of late endosome membrane [PMID 28377464]
   part of: cholesterol transport [PMID 28377464]